Ortholog: ADP-ribosylation factor 5
KEGG ortholog K07940
Symbol: ARF5

[Pathways]
Endocytosis (map04144)

[Functional classification]
KEGG Orthology (KO) > Brite Hierarchies > Protein families: genetic information processing > Membrane trafficking
KEGG Orthology (KO) > Brite Hierarchies > Protein families: signaling and cellular processes > Exosome
KEGG Orthology (KO) > Brite Hierarchies > Protein families: signaling and cellular processes > GTP-binding proteins
Membrane trafficking > Endosome - Golgi transport > Arf GTPases and associated proteins > Arf GTPases
Exosome > Exosomal proteins > Exosomal proteins of other body fluids (saliva and urine)
Exosome > Exosomal proteins > Exosomal proteins of colorectal cancer cells
GTP-binding proteins > Small (monomeric) G-proteins > Arf/Sar Family > Arf [OT]

[Genes in model organisms]
Homo sapiens (human): ARF5
Mus musculus (house mouse): Arf5
Rattus norvegicus (rat): Arf5

[References]
McGuire RE et al. Localization and characterization of the human ADP-ribosylation factor 5 (ARF5) gene. Genomics 41:481-4 (1997) PMID:9169151
